GEMIN6 (Homo sapiens): relations recorded in Comparative Toxicogenomics Database
This database curates links between chemicals and genes. Its gene-to-gene pairs are inferred by rule, often only because both genes are linked to the same chemical, so the cited papers may not show a direct effect.

GEMIN6 has its state changed by AQP7 [PMID 11972053, 32406909]; AQP9 [PMID 11972053, 19341753, 32406909]; AS3MT [PMID 28537708, 32406909]; CTSL [PMID 23968587, 32406909]; GSTO1 [PMID 16930657, 32406909]; OGA; PNP [PMID 12928150, 19248796, 32406909]; SLCO1B1 [PMID 16479312, 32406909].
GEMIN6 is affected by (-)-epigallocatechin 3-gallate [PMID 22079256]; 2-methylcholine [PMID 21179406]; CGP 52608 [PMID 28238834]; Copper [PMID 24690739]; FR900359 [PMID 37730182]; N(alpha)-methyl-L-tryptophan [PMID 31054353]; Silver [PMID 26014281]; all-trans-retinoic acid [PMID 23724009]; arsenite(3-) [PMID 32406909]; benzo[a]pyrene [PMID 27901495]; benzo[a]pyrene diol epoxide I [PMID 19150397, 20382639]; bisphenol A [PMID 25047013, 29275510, 30903817, 31601247, 33221593]; caffeine [PMID 35688186]; copper(II) sulfate [PMID 19549813]; coumestrol [PMID 19167446]; cyclosporin A [PMID 20106945, 25562108]; dexamethasone [PMID 25047013]; disulfiram [PMID 24690739]; enzyme inhibitor [PMID 23301498]; menadione [PMID 20044591]; paracetamol [PMID 21420995]; potassium chromate [PMID 22079256]; progesterone [PMID 18037150]; quercetin [PMID 21632981]; sodium arsenite [PMID 28595984, 30528433, 34032870].
GEMIN6 is affected by sunitinib [PMID 31533062]; valproic acid [PMID 23179753, 25979313, 29154799]; vorinostat [PMID 27188386].
GEMIN6 is in a complex with G3BP1; RORA.